Organism: Homo sapiens

Complexes listed under this subunit:
[this subunit] x2 [PDB; PDB:3vpp]

Subunit: CLEC9A